(1S,4R,5S,6R)-4,5,6-trihydroxy-3-(hydroxymethyl)cyclohex-2-en-1-yl phosphate (cpd34697) in ModelSEED biochemistry

formula C7H11O8P, charge -2, mass 254.133; SMILES O=P([O-])([O-])O[C@H]1C=C(CO)[C@@H](O)[C@H](O)[C@H]1O; InChIKey YLYKAEKEKWAWLH-VZFHVOOUSA-L

Synonyms: valienol 1-monophosphate(2-); valienol 1-phosphate

MetaCyc CPD-18786; ChEBI 91252

Formed in:
- valienol 7-phosphate <=> (1S,4R,5S,6R)-4,5,6-trihydroxy-3-(hydroxymethyl)cyclohex-2-en-1-yl phosphate (rxn44646)
Consumed in:
- GTP + H+ + (1S,4R,5S,6R)-4,5,6-trihydroxy-3-(hydroxymethyl)cyclohex-2-en-1-yl phosphate <=> PPi + GDP-valienol (rxn42978, EC 2.7.7.91)